Pathway figure: Epigenetic regulation in SSH: histone modifications, DNA methylation and non-coding RNA modulation
Paper: Epigenetic mechanisms of salt-sensitive hypertension. Lorena Citterio, et al. Clin Kidney J. 2025 Nov;18(11). PMC12580891, F1
Text mining of the figure suggests these Homo sapiens genes: KDM5A, SCNN1A, ADAM8, FAR1, SGK1, CPT1A, MALAT1, KEAP1

Caption: Mechanisms of epigenetic regulation in SSH: histone modifications, DNA methylation and non-coding RNA modulation. Histone modifications: KDM5A induces H3K4me1 enrichment and H3K9me2 depletion at the ACE1 promoter, leading to ACE1 upregulation. Aldosterone-activated SGK1 disrupts Af9-Dot1a interaction, reducing H3K79me3 at the ENaC promoter, resulting in ENaC upregulation. DNA methylation: the cg09680149 site is associated with SCNN1A, cg00805360 with ADAM8 and cg00574958 with CPT1A, thus influencing expression of these genes in hypertension. Non-coding RNA (miRNA/lncRNA) modulation: miR-429 impairs PHD2 mRNA expression, miR-155-5p decreases Far1 levels and lncRNA MALAT1 modulates the Keap1-Nrf2 antioxidant pathway in hypertension. ACE1: angiotensin-converting enzyme 1; ADAM8: metallopeptidase domain 8; CPT1A: carnitine palmitoyltransferase 1A; ENaC: epithelial sodium channel; Far1: fatty acyl CoA reductase 1; KDM5A: lysine-specific demethylase 5A; H3K4me1: histone H3 lysine 4 methylation; H3K9me2: histone H3 lysine 9 dimethylation; H3K79me3: histone H3 lysine 9 trimethylation; lncRNA: long non-coding RNA; MALAT1: metastasis-associated lung adenocarcinoma transcript 1; miRNA: microRNA; PHD2: prolyl-hydroxylase 2; SCNN1A: SGK1: serum/glucocorticoid regulated kinase 1
